A biochemical reaction

Equation:
15-cis-Phytoene + 3 Acceptor <=> all-trans-Neurosporene + 3 Reduced acceptor

Compounds:
* Acceptor (C00028)
* Reduced acceptor (C00030)
* 15-cis-Phytoene (C05421, C40H64)
* all-trans-Neurosporene (C05431, C40H58)

Substrate-product pairs:
* 15-cis-Phytoene / all-trans-Neurosporene (RC02088)

The reaction described above: 15-cis-phytoene:acceptor oxidoreductase (neurosporene-forming)
KEGG reaction R09691

Enzymes:
* phytoene desaturase (neurosporene-forming) (EC 1.3.99.28)

Orthologs:
* phytoene desaturase (crtI, K10027)

Comment:
* 3-step phytoene desaturase (see R09692+R04787+R04798)

Cross-references:
* RHEA: 30602
